Curated chemical-gene interactions, Comparative Toxicogenomics Database
Organism: Mus musculus

The compound results in increased expression of mRNA:
- Cyp1a2, Cyp1b1 (PMID 23674508)
- Areg (PMID 16929009)
- Cyp1a1 (PMID 19041680)

The compound results in increased activity of protein:
- Ahr (PMID 25654323)

The compound analog results in decreased expression of protein:
- Il5 (PMID 19041680)

The compound analog results in increased expression of mRNA:
- Il5 (PMID 19041680)

The compound results in decreased expression of protein:
- Il5 (PMID 19041680)

Compound: 1,2,3,7,8-pentachlorodibenzo-p-dioxin (MeSH C051452)
